Data on one enzyme class from the literature (BRENDA)
Reaction: pyridoxamine 5'-phosphate + 2-oxoglutarate = pyridoxal 5'-phosphate + D-glutamate

Tani, Y.; Ukita, M.; Ogata, K. Studies on vitamin b6 metabolism in microorganisms. Part X. Further purification and characterization of pyridoxamine 5'-phosphate-alpha-ketoglutarate transaminase from Clostridium kainantoi (1972), Agric. Biol. Chem., 36, 181-188.
Organisms: Clostridium butyricum
Substrates and products: 4-aminobutanoate + 2-oxoglutarate -> 4-oxobutanoate + D-glutamate (about 8% of activity compared to pyridoxamine 5'-phosphate); pyridoxamine + 2-oxoglutarate -> pyridoxal + D-glutamate (about 25% of activity compared to pyridoxamine 5'-phosphate); pyridoxamine 5'-phosphate + 2-oxoglutarate <=> pyridoxal 5'-phosphate + D-glutamate
Metals and ions: metal ions do not accelerate the reaction
Activators (+): 4-aminobutyrate (stimulation, 177% of non-stimulated activity); D-asparagine (stimulation, 112% of non-stimulated activity); D-cysteine (stimulation, 135% of non-stimulated activity); D-methionine (stimulation, 127% of non-stimulated activity); DL-Ornithine (stimulation, 112% of non-stimulated activity); glycine (stimulation, 137% of non-stimulated activity); L-asparagine (stimulation, 112% of non-stimulated activity); L-glutamate (stimulation, 166% of non-stimulated activity); L-lysine (stimulation, 105% of non-stimulated activity); L-methionine (stimulation, 114% of non-stimulated activity); L-ornithine (stimulation, 112% of non-stimulated activity); stimulating effect of amino compounds may be caused by disappearance of the inhibitory product of the reaction, pyridoxal 5'-phosphate, forming the corresponding Schiff base
Inhibitors (-): D-glutamate (slight inhibition); diisopropyl phosphofluoride (0.3 mM, complete inhibition); L-cysteine (about 35% inhibition); not inhibited by sulfhydryl compounds, e.g. PCMB, phenylmercuric acetate and mercuric chloride; pyridoxal 5'-phosphate (product inhibition)
KM: 0.004 mM for pyridoxamine 5'-phosphate (pH 8.0, 37°C); 0.01 mM for pyridoxal 5'-phosphate (pH 8.0, 37°C); 0.015 mM for 2-oxoglutarate (cosubstrate pyridoxamine 5'-phosphate, pH 8.0, 37°C); 9 mM for D-glutamate (pH 8.0, 37°C)
Specific activity: 0.281 µmol/min/mg
pH optimum: 8
Temperature optimum: 37 °C (assay at)
Purification: ammonium sulfate, protamine treatment, DEAE-cellulose, hydroxylapatite, DEAE-Sephadex, Sephadex G-200, partial purification

Enzyme: EC 2.6.1.54: pyridoxamine-phosphate transaminase.
Class: Transferases > Transferring nitrogenous groups > Transaminases
Synonyms: aminotransferase, pyridoxamine phosphate, pyridoxamine 5'-phosphate transaminase, pyridoxamine 5'-phosphate-alpha-ketoglutarate transaminase
KEGG pathways: Microbial metabolism in diverse environments; Vitamin B6 metabolism
Tani 1972, Protein: IFO 3353